Receptor: Itgm+Itgb2
Organism: Mus musculus

Ligands in cell-cell communication lists:
- Fgg (Fibrinogen gamma chain): listed by Baccin 2020; ecm ligand; curators' verdict: correct; PMID 16988024